MetR regulon
Shewanella sp W3-18-1, RegPrecise 3

Biological process: Methionine biosynthesis
Effector: Homocysteine
Regulator family: LysR
Regulator locus tag: Sputw3181_0770
Regulog: MetR - Shewanellaceae
Regulator type: Transcription factor
Regulation mode: activator (repressor)
Size: 7 genes in 6 operons
Method: comparative genomics reconstruction; positions are relative to the first gene's start codon

Regulated operons:
- glyA. Site: ATGAGCCAAGTTCAA at -120 (score 4.4). Genes: glyA (Sputw3181_1232): Serine hydroxymethyltransferase (EC 2.1.2.1).
- metR. Sites: CCGAATTGATTTCAA at -48 (score 4.3); ATGAGTGAAATTCAC at -26 (score 4.5). Genes: metR (Sputw3181_0770): Homocysteine-responsive transcriptional regulator of methionine metabolism, LysR family.
- metE. Sites: GTGAATTTCACTCAT at -189 (score 4.5); TTGAAATCAATTCGG at -167 (score 4.3). Genes: metE (Sputw3181_0771): 5-methyltetrahydropteroyltriglutamate--homocysteine methyltransferase (EC 2.1.1.14).
- luxS. Site: TTGAGAGAATTTCAA at -278 (score 4.5). Genes: luxS (Sputw3181_3238): S-ribosylhomocysteine lyase (EC 4.4.1.21) / Autoinducer-2 production protein LuxS.
- ilvI-ilvH. Site: TTGAAAATGTTTCAA at -243 (score 4.4). Genes: ilvI (Sputw3181_1873): Acetolactate synthase large subunit (EC 2.2.1.6); ilvH (Sputw3181_1872): Acetolactate synthase small subunit (EC 2.2.1.6).
- metC. Site: ATGAGCCAAACTCAT at -141 (score 4.4). Genes: metC (Sputw3181_2289): Cystathionine beta-lyase (EC 4.4.1.8).
